Co(I)-[trimethylamine-specific corrinoid protein] (cpd42099) in ModelSEED biochemistry

Formed in:
- CoM + methyl-Co(III)-[trimethylamine-specific corrinoid protein] <=> H+ + Methyl CoM + Co(I)-[trimethylamine-specific corrinoid protein] (rxn52043)
- H2O + ATP + Donor-H2 + 2 Co(II)-[trimethylamine-specific corrinoid protein] <=> ADP + Phosphate + 3 H+ + Sulfur-Acceptors + 2 Co(I)-[trimethylamine-specific corrinoid protein] (rxn55959)
Consumed in:
- H+ + (CH3)3N + Co(I)-[trimethylamine-specific corrinoid protein] <=> (CH3)2NH + methyl-Co(III)-[trimethylamine-specific corrinoid protein] (rxn50961)